Plcb3, phospholipase C, beta 3 (phosphatidylinositol-specific) (Rattus norvegicus)

Lipid-related gene in the LIPID MAPS Proteome Database (LMP012576). Gene ID 29322. UniProt Q45QJ4.

Alternate names: 1-phosphatidylinositol 4,5-bisphosphate phosphodiesterase beta-3; PLC-beta-3; phospholipase C beta 3; phospholipase C-beta-3; phosphoinositide phospholipase C-beta-3; 1-phosphatidylinositol-4,5-bisphosphate phosphodiesterase beta-3;
Map Location: 1q43
EC Number: 3.1.4.11
Summary: phospholipase C isozyme activated by Gq class G proteins [RGD, Feb 2006]
Catalytic Activity: 1-phosphatidyl-1D-myo-inositol 4,5- bisphosphate + H(2)O = 1D-myo-inositol 1,4,5-trisphosphate + diacylglycerol
Similarity: Contains 1 C2 domain
Similarity: Contains 1 PI-PLC X-box domain
Similarity: Contains 1 PI-PLC Y-box domain
Similarity: Contains C2 domain
Similarity: Contains Cdomain
Similarity: Contains PI-PLC X-box domain
Similarity: Contains PI-PLC Y-box domain
KEGG pathways: Adrenergic signaling in cardiomyocytes; African trypanosomiasis; Alzheimer's disease; Amoebiasis; Calcium signaling pathway; Chagas disease (American trypanosomiasis); Chemokine signaling pathway; Cholinergic synapse; Circadian entrainment; Dopaminergic synapse; Endocrine and other factor-regulated calcium reabsorption; Estrogen signaling pathway; Gap junction; Gastric acid secretion; Glutamatergic synapse; GnRH signaling pathway; Huntington's disease; Inflammatory mediator regulation of TRP channels; Inositol phosphate metabolism; Inositol phosphate metabolism, PI=> PIP2 => Ins(1,4,5)P3 => Ins(1,3,4,5)P4; Insulin secretion; Long-term depression; Long-term potentiation; Melanogenesis; Metabolic pathways; Oxytocin signaling pathway; Pancreatic secretion; Phosphatidylinositol signaling system; Platelet activation; Rap1 signaling pathway; Retrograde endocannabinoid signaling; Salivary secretion; Serotonergic synapse; Thyroid hormone signaling pathway; Thyroid hormone synthesis; Vascular smooth muscle contraction; Wnt signaling pathway; cGMP-PKG signaling pathway
Reactome pathways: Activation of Kainate Receptors upon glutamate binding; Ca2+ pathway; G alpha (q) signalling events; G beta:gamma signalling through PLC beta; G-protein beta:gamma signalling; G-protein mediated events; GPCR downstream signaling; Gastrin-CREB signalling pathway via PKC and MAPK; Inositol phosphate metabolism; Metabolism; Neuronal System; Neurotransmitter Receptor Binding And Downstream Transmission In The Postsynaptic Cell; Opioid Signalling; PLC beta mediated events; Presynaptic function of Kainate receptors; Signal Transduction; Signaling by GPCR; Signaling by Wnt; Synthesis of IP3 and IP4 in the cytosol; Transmission across Chemical Synapses; beta-catenin independent WNT signaling
GO function: calcium ion binding (IEA); phosphatidylinositol phospholipase C activity (IEA); signal transducer activity (IEA)
GO process: intracellular signal transduction (IEA); lipid catabolic process (IEA); regulation of systemic arterial blood pressure (IEA); synaptic transmission (IEA)
GO component: nucleus (IEA); protein complex (IEA)
Domains: 1-phosphatidylinositol 4,5-bisphosphate phosphodiesterase beta-3; C2 domain; EF-hand domain pair; PLC-beta, C-terminal; PLC-like phosphodiesterase, TIM beta/alpha-barrel domain; Phosphatidylinositol-4, 5-bisphosphate phosphodiesterase beta; Phosphatidylinositol-4, 5-bisphosphate phosphodiesterase beta, conserved site; Phosphoinositide phospholipase C family; Phospholipase C, phosphatidylinositol-specific , X domain; Phospholipase C, phosphatidylinositol-specific, Y domain; Phospholipase C, phosphoinositol-specific, EF-hand-like